Cangrelor (USAN/INN)
KEGG drug D03359

[Properties]
- Formula: C17H25Cl2F3N5O12P3S2
- Exact mass: 774.9483
- Mol weight: 776.36

[Efficacy]
- Platelet aggregation inhibitor, Purinergic receptor P2Y12 antagonist

[Targets]
- P2RY12

[Pathways of the targets]
- Platelet activation (hsa04611)

[Class]
- Blood modifier agent
- DG01950  Antithrombotic agent
- DG01712  Antiplatelet agent
- DG01809  P2Y12 receptor antagonist

[Classification]
- Anatomical Therapeutic Chemical (ATC) classification > B BLOOD AND BLOOD FORMING ORGANS > B01 ANTITHROMBOTIC AGENTS > B01A ANTITHROMBOTIC AGENTS > B01AC Platelet aggregation inhibitors excl. heparin > B01AC25 Cangrelor
- Drug groups > Blood modifier agent > DG01950  Antithrombotic agent > DG01712  Antiplatelet agent > DG01294  Cangrelor
- Drug groups > Blood modifier agent > DG01809  P2Y12 receptor antagonist > DG01294  Cangrelor
- Target-based classification of drugs > G Protein-coupled receptors > Rhodopsin family > Purine / pyrimidine > P2RY12
- New drug approvals in the USA [br08319.html] > New molecular entities and new therapeutic biological products
- New drug approvals in Europe [br08329.html] > European public assessment reports (EPAR) authorised medicine
- New drug approvals in the USA, Europe and Japan [br08328.html] > Approval dates by FDA, EMA and PMDA

[Comment]
- ATC code: B01AC25
- Chemical structure group: DG01294
- Product (DG01294): D03361<US>

[Cross-references]
- CAS: 163706-06-7
- PubChem: 17397508
- LigandBox: D03359
